Pathway figure: Wiskott-Aldrich Syndrome Protein: Roles in Signal Transduction in T Cells
Paper: Wiskott-Aldrich Syndrome Protein: Roles in Signal Transduction in T Cells. Jatuporn Ngoenkam, et al. Front Cell Dev Biol. 2021;9:674572. PMC8217661, F2
Possible Homo sapiens genes, matched automatically to the figure's text: ELK1, ITK, APC, CRKL

Caption: The role of WASp in signal transduction in T cells. TCR ligation with pMHC triggers signal transduction within the cytoplasm of T cells. Once phosphorylated by ZAP-70, phospho-LAT recruits proteins to form the LAT/SLP-76 signalosome containing Nck and Vav. Vav activates the Rho GTPase Cdc42, which in turn interacts with WASp. This complex is recruited to the signalosome via Nck. In association with GTP-Cdc42, WASp is released from the auto-inhibited conformation and then initiates the ARP2/3-dependent F-actin polymerization. In Ras/Rac-MAPK pathway, WASp is essential for the translocation of phospho-Erk1/2 into the nucleus. Once in the nucleus, phospho-Erk1/2 phosphorylates Elk1, which then causes c-fos expression, a component of transcription factor AP-1. WASp was not required for the activation of Jnk, a kinase causing c-jun expression that is the second component of AP-1. In the PKC pathway, WASp contributes to PKCθ activation in response to low doses of antigen. Activated PKCθ is required for activation of transcription factor NF-κB and its nuclear translocation. For Ca2+-mediated signaling, WASp is indispensable for intracellular Ca2+ mobilization, which is essential for NFAT translocation to the nucleus. In the squared box, two alternative pathways of WASp recruitment to TCR are shown. Firstly, WASp is constitutively associated with Nck and Nck-WASp is recruited to the TCR upon TCR ligation. Secondly, preformed CrkL-WIP-WASp is recruited to ZAP-70 following T cell activation. We propose that these two recent identified pools of WASp play a role in controlling actin polymerization and may contribute to the nuclear translocation of phospho-Erk1/2, PKCθ-mediated NF-κB activation and Ca2+ influx.
